C1x-C8x:*-*:C1y+C2y-C8x+C8y; C1y-C8x:C6a-*:C1x+N1x-C8x+N4x; C5x-C8y:*-*:C2x+C5x+O5x-C8x+C8y+O1a; C5x-C8y:*-*:C2x+C5x+O5x-C8x+C8y+O1a
KEGG reaction class RC00972 (atom-type changes at the reaction centre, the different atoms and the matched atoms)

## Substrate-product pairs
* L-Dopachrome / 5,6-Dihydroxyindole
* 5,6-Dihydroxyindole / D-Dopachrome

## Reactions
* L-Dopachrome <=> 5,6-Dihydroxyindole + CO2 (R03674)
* D-Dopachrome <=> 5,6-Dihydroxyindole + CO2 (R07313)

## Pathways
* Tyrosine metabolism (rn00350)
* Metabolic pathways (rn01100)
